Illustration depicting the molecular pathways involved in mast cell recruitment to neurofibromas
It takes two to tango: mast cell and Schwann cell interactions in neurofibromas. David H. Viskochil. J Clin Invest. 2003 Dec 15;112(12):1791-1793. PMC297005, F1

Illustration depicting the molecular pathways involved in mast cell recruitment to neurofibromas. A neurofibromin-deficient Schwann cell (Nf1–/–) secretes five times the normal Kit ligand, which serves as a chemoattractant for mast cells expressing c-Kit. Mast cell migration is mediated by the Ras/PI3K/Rac2 signal transduction pathway, which is enhanced in Nf1+/– cells. Although not shown, endothelial cells also play a role in mast cell migration through the interaction of the endothelial cell VCAM-1 receptor and α4β1 integrin of the mast cell. Heterozygous inactivation of Nf1 promotes rapid mast cell haptotaxis specifically on α4β1 integrins in response to KitL. It is known that mast cells are activated in neurofibromas and degranulate; however it is yet to be determined if and how the presence of mast cells induces tumor progression. Figure courtesy of D. Wade Clapp, Indiana University School of Medicine. KitL, Kit ligand.

Automatic matches of the figure's words to Homo sapiens gene names (unchecked): KITLG, KIT, KRAS, HRAS, NRAS, MTG1, SPACA9, SPG21, RAC2
